Cilazapril Metabolism Pathway
Source: PathBank, through Pathway Commons. Organism: Homo sapiens.
The pairs below are inferred automatically from reactions and complexes. Any citations are for those, not for the pair itself.

Relations between its molecules:
- Cilazapril is used to produce Cilazaprilat.

Genes (0): 
Small molecules (2): Cilazapril; Cilazaprilat